Reaction: UDP-N-acetylmuramoyl-L-alanyl-D-glutamyl-L-lysyl-D-alanyl-D-alanine + L-Alanyl-RNA <-> RNA + UDP-N-acetylmuramoyl-L-alanyl-D-glutamyl-N6-(L-alanyl)-L-lysyl-D-alanyl-D-alanine (SABIO-RK)
MetaNetX Reaction: MNXR131097

Lactobacillus viridescens: UDP-N-acetylmuramoylpentapeptide-lysine N6-alanyltransferase (EC 2.3.2.10), femX (Q9EY50). Source: Kinetic and mechanistic characterization of recombinant Lactobacillus viridescens FemX (UDP-N-acetylmuramoyl pentapeptide-lysine N6-alanyltransferase) (PMID 12679335).
  - L-Alanyl-RNA + UDP-N-acetylmuramoyl-L-alanyl-D-glutamyl-L-lysyl-D-alanyl-D-alanine => RNA + UDP-N-acetylmuramoyl-L-alanyl-D-glutamyl-N6-(L-alanyl)-L-lysyl-D-alanyl-D-alanine; rate law Michaelis-Menten; recombinant; pH 7.5, 25 °C; concentration(UDP-N-acetylmuramoyl-L-alanyl-D-glutamyl-L-lysyl-D-alanyl-D-alanine) 0.0002 M, Km(L-Alanyl-RNA) 2.9e-05 ± 2e-06 M, concentration(unknown compound) 0.001 to 0.0025 mg/ml, kcat 10.83 ± 0.25 s^-1